Type: protein
Organism: Homo sapiens

Targets:
[this protein] up-regulates the activity of DCTN1 by binding. PMID 15381688
[this protein] up-regulates Microtubule_polimerization (phenotype) by binding. PMID 17889670
[this protein] down-regulates the activity of TIRAP by binding. PMID 29222167

Regulator: CLIP1
Identifier: P30622
Protein name: CAP-Gly domain-containing linker protein 1